Category: Oculopharyngeal Spinal Muscular Atrophy
Organism: Homo sapiens
Source: DisGeNet, disease

Members (2):
1. SMN1, TRPV4